Type: protein
Organism: Homo sapiens

Targets:
[this protein] up-regulates the quantity of Protein_aggregates (phenotype) (indirect). PMID 22051914
[this protein] down-regulates Protein_synthesis (phenotype) (indirect). PMID 33082139
[this protein] up-regulates the activity of SNRNP70 by binding. PMID 26124092
[this protein] stabilizes CSDE1 by post transcriptional regulation. PMID 32808651
[this protein] up-regulates the quantity of DLG4 by post transcriptional regulation. PMID 32118033
[this protein] up-regulates the quantity of SHANK1 by post transcriptional regulation. PMID 32118033
[this protein] represses the expression of ADARB1 by post transcriptional regulation (indirect). PMID 28515487
[this protein] represses the expression of AGRN by post transcriptional regulation (indirect). PMID 28515487
[this protein] represses the expression of AMPA (protein family) by post transcriptional regulation (indirect). PMID 28515487
[this protein] represses the expression of ATXN2 by post transcriptional regulation (indirect). PMID 28515487
[this protein] represses the expression of DUSP22 by post transcriptional regulation (indirect). PMID 28515487
[this protein] represses the expression of GRIA4 by post transcriptional regulation (indirect). PMID 28515487
[this protein] represses the expression of HNRNPA2B1 by post transcriptional regulation (indirect). PMID 28515487
[this protein] represses the expression of MPHOSPH9 by post transcriptional regulation (indirect). PMID 28515487
[this protein] represses the expression of VPS16 by post transcriptional regulation (indirect). PMID 28515487
[this protein] up-regulates the activity of GEMIN4 by relocalization. PMID 23022481
[this protein] up-regulates the activity of GEMIN6 by relocalization. PMID 23022481
[this protein] up-regulates the activity of MATR3 by relocalization. PMID 27731383
[this protein] up-regulates the activity of SMN1 by relocalization. PMID 23022481
[this protein] down-regulates the activity of DDX3X by relocalization. PMID 27460707
[this protein] down-regulates the activity of DHX9 by relocalization. PMID 27460707
[this protein] up-regulates the activity of PA2G4 by sumoylation at Lys93, Lys298. PMID 19946338

Regulator: FUS
Identifier: P35637
Protein name: RNA-binding protein FUS